G00003 (cpd29762) in ModelSEED biochemistry

Formed in:
- GDP-mannose + Chitobiosyldiphosphodolichol <=> GDP + G00003 (rxn31286, EC 2.4.1.142)
Consumed in:
- GDP-mannose + G00003 <=> GDP + G00004 (rxn31287, EC 2.4.1.132)